Organism: Homo sapiens
Source: TRRUST v2
Content: regulatory links found by sentence-based text mining and checked by hand

Repressed targets (1):
- MBD2 (methyl-CpG binding domain protein 2): PMID 11553631

Transcription factor: HINFP (histone H4 transcription factor)
